Curated chemical-gene interactions, Comparative Toxicogenomics Database
Organism: organism not stated

The compound results in decreased activity of protein:
- SLC18A2 (PMID 28699794)

Compound: valbenazine (MeSH C000603978)
